# MYO18A
Organism: Homo sapiens
Identifier: Q92614
Protein name: Unconventional myosin-XVIIIa

Regulation collected from pathway and interaction resources:
MYLK (Myosin light chain kinase, smooth muscle) activates MYO18A [CA1; PMID 4522294, 6893940, 6934518]
RIPK3 (Receptor-interacting serine/threonine-protein kinase 3) acts on MYO18A [PhosphoPoint, SPIKE; PMID 14743216, 17145710]
JAK3 (Tyrosine-protein kinase JAK3) acts on MYO18A [HPRD, PhosphoPoint; PMID 10733938]
PPP1R12B (Protein phosphatase 1 regulatory subunit 12B) inhibits MYO18A [CA1; PMID 186030]
AR (Androgen receptor) regulates transcription of MYO18A [HTRIdb; PMID 20610535]
STAT1 (Signal transducer and activator of transcription 1-alpha/beta) regulates transcription of MYO18A [PAZAR, ReMap, DoRothEA confidence B; PMID 17558387]
Binding partners, no direction known: ARAF [SPIKE; PMID 20936779]; ATXN1 [HPRD, SPIKE; PMID 16713569, 17145710]; GOLPH3 [HINT, IntAct, SPIKE; PMID 19837035, 24485452]; GRB2 [HINT, SPIKE; PMID 12577067, 20936779, 17145710]; MYO18A [HINT, SPIKE; PMID 18854160, 21368882]; PAK2 [SPIKE; PMID 19923322]

Intercellular roles and location: intracellular